Caption: a | The family of extracellular HH ligands, of which there are three in mammals (sonic hedgehog (SHH), Indian hedgehog (IHH) and desert hedgehog (DHH)) bind to the patched 1 (PTCH1) receptor. This relieves the inhibition of smoothened (SMO) by PTCH1, and SMO sends signals through a series of interacting proteins, including suppressor of fused (SUFU), resulting in activation of the downstream Gli family of transcription factors: GLI1, GLI2 and GLI3. b| Loss of PTCH1 in patients with basal cell nevus syndrome predisposes them to basal cell carcinoma (BCC) development. Sporadic BCCs routinely carry mutations in PTCH1 and TP53, consistent with their having been produced by ultraviolet radiation and, in 10% of instances, in SMO. Other mutations have been implicated in BCC development, including genes that regulate skin colour, DNA damage repair genes, members of the phosphoinositide 3-kinase (PI3K)–Akt and the Wnt pathways and FOXM1.
Paper: Basal cell carcinomas: attack of the hedgehog. Ervin H. Epstein. Nat Rev Cancer. ;8(10):743-754. PMC4457317, F3
Pathway figure: Basal cell carcinomas: attack of the hedgehog
